# store-operated calcium entry-associated regulatory factor
KEGG ortholog K26410
Symbol: SARAF

Functional classification
* KEGG Orthology (KO) > Brite Hierarchies > Protein families: signaling and cellular processes > Transporters
* Transporters > Other transporters > Accessory factors involved in transport

Genes in model organisms
* Homo sapiens (human): SARAF
* Mus musculus (house mouse): Saraf
* Caenorhabditis elegans (nematode): T06D8.9
* Rattus norvegicus (rat): Saraf
* Danio rerio (zebrafish): saraf

Cross-references
* TC: 8.A.111.1

References
* Palty R et al. SARAF inactivates the store operated calcium entry machinery to prevent excess calcium refilling. Cell 149:425-38 (2012) PMID:22464749
